SynGO synapse annotation of Ghsr
GO-CAM causal activity model. Organism: Rattus norvegicus.
Rationale: Ghrelin is a peptide that acts on the GHS-R1a receptor in hippocampal neurons to induce synaptic potentiation. Fig.1: "GHS-R1a localizes to excitatory synapses and is developmentally regulated in the hippocampus." - "To evaluate the presence of GHS-R1a at excitatory synapses, we identified regions of overlap between the PSD-95 and Vglut1 signals and measured the GHS-R1a immunolabeling at these sites (Fig. 1B). We found that 31 ± 0.02% of the clusters positive for both PSD-95 and Vglut1, presumably corresponding to functional synapses, contain GHS-R1a (Fig. 1 B and C), which accounts for 36 ± 7.3% of the total GHS-R1a fluorescence intensity in dendrites. Interestingly, only 23 ± 0.01% of the PSD-95 positive sites contain GHS-R1a (Fig. 1C), suggesting that GHS-R1a is preferentially localized to the vicinity of functional synapses. This distribution pattern was confirmed in primary hippocampal neurons transfected with GFP-tagged GHS-R1a (30) and immunolabeled at 16 DIV for GFP (Fig. S1 A-C). Furthermore, we observed that GHS-R1a is enriched in crude synaptosomes (P2 fraction) purified from adult rat hippocampi (Fig. 1D), consistent with a synaptic expression of GHS-R1a in the adult rat hippocampus.". Experimental description: "Hippocampal slices (300 μm) were obtained from male Sprague-Dawley rats"
Gene products: Ghsr

Annotated activities:
1. activity of Ghsr [cell fractionation, cell-based assay, confocal microscopy, immunodetection assay, over expression analysis, qualitative western immunoblotting: PMID 24367106]
   occurs in: synaptic membrane (part of glutamatergic synapse (part of hippocampal formation)) [PMID 24367106]